Reaction: IMP + GTP + aspartic acid + H(+) = GDP + N6-(1,2-Dicarboxyethyl)-AMP + phosphate
Mass and charge balanced.
Compounds:
- IMP (MNXM1101868; chebi:58053), C10H11N4O8P, charge -2, SMILES O=C1NC=NC2=C1N=CN2[C@@H]1O[C@H](COP(=O)([O-])[O-])[C@@H](O)[C@H]1O
- GTP (MNXM1103553; chebi:37565), C10H12N5O14P3, charge -4, SMILES NC1=NC2=C(N=CN2[C@@H]2O[C@H](COP(=O)([O-])OP(=O)([O-])OP(=O)([O-])[O-])[C@@H](O)[C@H]2O)C(=O)N1
- aspartic acid (MNXM1364495; chebi:22660), C4H7NO4, charge 0, SMILES NC(CC(=O)O)C(=O)O
- H(+) (MNXM1; mnx:PROTON), H, charge 1, SMILES [H+]
- GDP (MNXM1103285; chebi:58189), C10H12N5O11P2, charge -3, SMILES NC1=NC2=C(N=CN2[C@@H]2O[C@H](COP(=O)([O-])OP(=O)([O-])[O-])[C@@H](O)[C@H]2O)C(=O)N1
- N6-(1,2-Dicarboxyethyl)-AMP (MNXM1103622; keggC:C03794), C14H18N5O11P, charge 0, SMILES O=C(O)C[C@H](NC1=NC=NC2=C1N=CN2[C@@H]1O[C@H](COP(=O)(O)O)[C@@H](O)[C@H]1O)C(=O)O
- phosphate (MNXM9; chebi:43474), HO4P, charge -2, SMILES [H]OP(=O)([O-])[O-]

The same reaction in each source database:
- ModelSEED: GTP + IMP + Aspartate = Phosphate + GDP + 2 H+ + Adenylosuccinate

Names: Adenylosuccinate Synthase; JM_Cre_499; adenylosuccinate synthase
EC numbers: 6.3.4.4 (adenylosuccinate synthase)
Source identifiers: ModelSEED rxn34059
MetaNetX MNXR192667
